Caption: Schematic diagram of the effect of PKM2 on GC and the related pathways. Knockdown of PKM2 could inhibit the PI3K-Akt-mTOR signaling pathway, which induced the autophagy activation and reduced cancer cell migration in human gastric cancer.
Paper: PKM2 promotes cell migration and inhibits autophagy by mediating PI3K/AKT activation and contributes to the malignant development of gastric cancer. Chao Wang, et al. Sci Rep. 2017;7:2886. PMC5460252, Figure 7
Pathway figure: Effect of PKM2 on GC and the related pathways
